Organism: Homo sapiens
Source: HGNC, mainclass

Members (8):
- DNAJC6, GAK, PTEN, TNS1, TNS2, TNS3, TPTE, TPTE2

Category: C2 tensin-type domain containing